MNXR199488: reaction in the MetaNetX namespace

Reaction: 4-(1-methylpyrrolidin-2-yl)-3-oxobutanoate = CO2 + 1-(1-methylpyrrolidin-2-yl)acetone
Mass and charge balanced.

The same reaction in each source database:
- MetaCyc RXN-22716: 4-(1-methyl-2-pyrrolidinyl)-3-oxobutanoate + H+ => hygrine + CO2
